One subsystem of OptFlux repository model iOD907, a genome-scale metabolic model of Kluyveromyces lactis NRRL Y-1140: 1 reaction and 2 genes.

reaction | equation | compartment | EC | gene rule | PMID
R08232 C3 (5-Fluorouridine+ATP<=>5-Fluorouridinemonophosphate+ADP) | C16633 5-Fluorouridine + C00002 ATP <-> C16634_5-Fluorouridine monophosphate_C9H12FN2O9P + C00008 ADP | cytoplasmic | 2.7.1.48 | DAS2_KLULA_KLLA0B06710g or URK1_KLULA_KLLA0F06182g | -

Genes: DAS2_KLULA_KLLA0B06710g, URK1_KLULA_KLLA0F06182g

Subsystem: Drug metabolism - other enzymes